Hcn4-Kcne2 complex
Organism: Cricetulus griseus
Source: CORUM 5.0

Subunits:
1. Hcn4
2. Kcne2